Possible Homo sapiens genes, matched automatically to the figure's text: MT-CO2, MDM2, MTOR, BAD, BAX, BCL2, BCL2L1

Caption: Representative model of some signaling pathways in a human breast cancer cell (MDA-MB-231) that can be modulated by γCdcPLI. The PLA2 inhibitor interferes in gene expression of different proteins involved in proliferation and metastasis, cell survival and apoptosis signaling pathways. PLA2, phospholipase A2; PGE2, prostaglandin E2; COX, cyclooxygenase; PI3K, phosphoinositide-3-kinase; CDKN1B, cyclin-dependent kinase inhibitor 1B; FOXO, forkhead box, sub-group O; MDM2, survivin; Apaf-1, apoptotic peptidase activating factor 1; FasL, Fas ligand; TNFR1, TNF receptor; PKC, protein kinase C; NF-kB, nuclear factor of kappa light; Rec, PLA2 receptor; represents up-regulation; represents down-regulation, represents a γCdcPLI suggested target; Blue arrows means down-regulation and Orange arrows means up-regulation.
Paper: Antitumoral effects of γCdcPLI, a PLA2 inhibitor from Crotalus durissus collilineatus via PI3K/Akt pathway on MDA-MB-231 breast cancer cell. Sarah N. C. Gimenes, et al. Sci Rep. 2017;7:7077. PMC5539153, F8
Pathway figure: Representative model of some signaling pathways in a human breast cancer cell (MDA-MB-231) that can be modulated by GCdcPLI
